MIBiG BGC0000213: colabomycin E

Organism: Streptomyces aureus (NCBI taxon 193461)
Biosynthetic class: PKS, Type II
Locus: KF850685.1. Evidence linking the locus to the compound: Knock-out studies; Heterologous expression; Gene expression correlated with compound production
Annotation: completeness complete, quality questionable.

Compounds
colabomycin E: C32H32N2O7, 556.2210 Da; SMILES O=C(NC1=C[C@](/C=C/C=C/C=C/C=C/C(NC2=C(O)CCC2=O)=O)(O)C3C(O3)C1=O)/C=C/C=C/C=C/C=C\C=C\C; bioactivity: antibacterial, inhibitor

Genes, in cluster order
AIL50152.1 (217 aa, + strand): hypothetical protein
AIL50153.1 (517 aa, + strand): hypothetical protein. predicted role: biosynthetic, additional
AIL50154.1 (648 aa, + strand): hypothetical protein
AIL50156.1 (450 aa, + strand): putative dioxygenase
AIL50155.1 (478 aa, + strand): putative glutamine synthetase
AIL50157.1 (380 aa, + strand): putative oxidoreductase. predicted role: other
AIL50158.1 (570 aa, - strand): putative feruolyl esterase
AIL50159.1 (324 aa, + strand): putative nitrate ABC transport substrate-binding protein
AIL50160.1 (391 aa, - strand): putative cytochrome P450. predicted role: biosynthetic, additional; domains p450
AIL50161.1 (661 aa, + strand): hypothetical protein. predicted role: regulatory; domains Pkinase, APH
colH1 (AIL50162.1; 300 aa, - strand): hypothetical protein
colR5 (AIL50163.1; 250 aa, - strand): regulatory protein. role: regulation (shown by knock-out; other in vivo study)
colC16 (AIL50164.1; 244 aa, - strand): DSBA oxido/reductase
colC3 (AIL50165.1; 379 aa, - strand): hypothetical protein. predicted role: biosynthetic; domains t2fas
colC4 (AIL50166.1; 402 aa, - strand): putative beta-ketoacyl synthase. predicted role: biosynthetic; domain order PKS_KS(Iterative-KS)
colC5 (AIL50167.1; 84 aa, - strand): putative ACP. predicted role: biosynthetic, additional; domain order PP-binding
colC10 (AIL50168.1; 246 aa, - strand): putative ketoreductase. predicted role: biosynthetic, additional; domain order PKS_KR
colC2 (AIL50169.1; 285 aa, - strand): putative arylamine N-acetyltransferase
colM1 (AIL50170.1; 508 aa, - strand): putative transport protein. predicted role: transport
colC15 (AIL50171.1; 259 aa, - strand): putative type II thioesterase. predicted role: biosynthetic, additional; domain order Thioesterase
colC9 (AIL50172.1; 267 aa, - strand): putative acyl dehydratase
colC8 (AIL50173.1; 144 aa, - strand): putative acyl dehydratase
colA2 (AIL50174.1; 469 aa, - strand): putative 3,4-AHBA carboxyl group adenylase. predicted role: biosynthetic, additional; domain order AMP-binding
colA1 (AIL50175.1; 375 aa, - strand): putative 3,4-AHBA synthase
colA3 (AIL50176.1; 271 aa, + strand): putative 2-amino-4,5-dihydroxy-6-one-heptanoic acid-7-phosphate synthase
colC11 (AIL50177.1; 92 aa, + strand): putative ACP. predicted role: biosynthetic, additional; domain order PP-binding
colC12 (AIL50178.1; 93 aa, + strand): putative 3,4-AHBA ACP
colC13 (AIL50179.1; 397 aa, + strand): putative type II PKS ketosynthase alpha subunit. predicted role: biosynthetic, additional; domain order PKS_KS(Iterative-KS)
colC14 (AIL50180.1; 245 aa, + strand): putative beta-ketoacyl synthase beta subunit (CLF)
colE3 (AIL50181.1; 374 aa, + strand): putative 4-hydroxyprotocolabomycin epoxidase. predicted role: biosynthetic; domains mmyO
colC7 (AIL50182.1; 234 aa, - strand): putative ketoreductase. predicted role: biosynthetic, additional; domain order PKS_KR
colE2 (AIL50183.1; 177 aa, - strand): putative flavin reductase. predicted role: biosynthetic, additional
colC6 (AIL50184.1; 151 aa, - strand): putative thioesterase. predicted role: biosynthetic, additional
colR2 (AIL50187.1; 192 aa, - strand): putative TetR family transcriptional regulator
colR1 (AIL50186.1; 213 aa, - strand): putative transcriptional regulator. predicted role: regulatory
colC1 (AIL50185.1; 235 aa, - strand): putative phosphopantetheinyl transferase. predicted role: biosynthetic, additional; domain order ACPS
colE1 (AIL50188.1; 405 aa, + strand): putative protocolabomycin 4-hydroxylase. predicted role: biosynthetic, additional
colD3 (AIL50189.1; 513 aa, - strand): putative 5-aminolevulinate CoA-ligase. predicted role: biosynthetic, additional; domain order AMP-binding
colD2 (AIL50190.1; 409 aa, - strand): putative 5-aminolevulinate synthase. predicted role: biosynthetic, additional; domain order Aminotran_1_2
colD1 (AIL50191.1; 517 aa, - strand): putative amide synthetase. predicted role: biosynthetic, additional; domain order AMP-binding
colR3 (AIL50192.1; 191 aa, - strand): putative TetR family transcriptional regulator. predicted role: regulatory
AIL50193.1 (212 aa, + strand): hypothetical protein
AIL50194.1 (243 aa, - strand): hypothetical protein
AIL50195.1 (79 aa, + strand): hypothetical protein

References: PMID 24838618